Reaction: NADH + H(+) + alpha-santonin = 1,2-dihydro-alpha-santonin + NAD(+)
Mass and charge balanced.
Compounds:
- NADH (MNXM10; chebi:57945), C21H27N7O14P2, charge -2, SMILES NC(=O)C1=CN([C@@H]2O[C@H](COP(=O)([O-])OP(=O)([O-])OC[C@H]3O[C@@H](N4C=NC5=C4N=CN=C5N)[C@H](O)[C@@H]3O)[C@@H](O)[C@H]2O)C=CC1
- H(+) (MNXM1; mnx:PROTON), H, charge 1, SMILES [H+]
- alpha-santonin (MNXM732671; chebi:16363), C15H18O3, charge 0, SMILES CC1=C2[C@H]3OC(=O)[C@@H](C)[C@@H]3CC[C@@]2(C)C=CC1=O
- 1,2-dihydro-alpha-santonin (MNXM1371430; chebi:16850), C15H20O3, charge 0, SMILES CC1=C2[C@H]3OC(=O)[C@@H](C)[C@@H]3CC[C@@]2(C)CCC1=O
- NAD(+) (MNXM8; chebi:57540), C21H26N7O14P2, charge -1, SMILES NC(=O)C1=CC=C[N+]([C@@H]2O[C@H](COP(=O)([O-])OP(=O)([O-])OC[C@H]3O[C@@H](N4C=NC5=C4N=CN=C5N)[C@H](O)[C@@H]3O)[C@@H](O)[C@H]2O)=C1

The same reaction in each source database:
- KEGG: 1,2-Dihydrosantonin + NAD+ <=> alpha-Santonin + NADH + H+
- Rhea: 1,2-dihydro-alpha-santonin + NAD(+) = alpha-santonin + NADH + H(+)
- ModelSEED: NAD + 1,2-Dihydrosantonin = NADH + H+ + alpha-Santonin

Names: 1,2-dihydrosantonin:NAD+ 1,2-oxidoreductase; 1,2-dihydrosantonin:NAD(P)+ 1,2-oxidoreductase; R03882; alpha-santonin 1,2-reductase
EC numbers: 1.3.1.47 (alpha-santonin 1,2-reductase)
Source identifiers: KEGG R03882, Rhea 23612, ModelSEED rxn02738
MetaNetX MNXR148434
